# Eletriptan Predicted Metabolism Pathway (SMP0174576)

Organism: Homo sapiens
Category: Metabolic

## Summary
Metabolites of Eletriptan are predicted with biotransformer.

## Proteins
Cytochrome P450 3A4 (CYP3A4, P08684)

## Compounds and other labels in the diagram
Eletriptan; Liver

## References
PMID 35536252, PMID 11181494, PMID 3460094, PMID 3267210